# C1a-C1b:*-O7a:C2c-C1c; C2b-C1x:*-*:C1b+C2c-C1x+C1z; C2b-C1y:*-C1y:C1b+C2c-C1x+C1c; C2b-C1y:*-C1y:C1b+C2c-C1x+C1z; C2b-C1y:*-C1z:C1b+C2c-C1x+C1z; C2b-C1y:*-C1z:C1b+C2c-C1x+C1z; C2b-C1y:*-C1z:C1b+C2c-C1x+C1z; C2c-C1c:*-*:C1a+C1a+C2b-C1a+C1b+C1y; C2c-C1z:*-C1y:C1a+C1a+C2b-C1a+C1a+C1x; C2c-C1z:*-C1y:C1a+C1b+C2b-C1a+C1x+C1y; C2c-C1z:*-C1y:C1a+C1b+C2b-C1a+C1x+C1y; C2c-C1z:*-C1z:C1a+C1b+C2b-C1a+C1x+C1y; C2c-C1z:*-C1z:C1a+C1b+C2b-C1a+C1x+C1y
KEGG reaction class RC02163 (atom-type changes at the reaction centre, the different atoms and the matched atoms)

Substrate-product pairs:
  Squalene / Hopane-29-acetate

Reactions:
  Squalene <=> Hopane-29-acetate (R08535)
